Ethanolamine degradation in Listeria monocytogenes serotype 4a (strain HCC23)

Class: Amine and polyamine degradation

Member: Ethanolamine ammonia-lyase small subunit, gene eutC (LMHCC_1474), UniProt B8DC56, EC 4.3.1.7
  ethanolamine = acetaldehyde + NH4(+) [RHEA:15313]
  Cofactors: adenosylcob(III)alamin
  Location: Bacterial microcompartment
  Evidence for the pathway: by sequence model
